Relations of Homo sapiens CASP9 in INOH, through Pathway Commons
These relations were computed from reaction records, so a cited paper may support only one of the underlying steps. Where INOH names a whole class, such as kinases, every member is listed, tested or not.

CASP9 changes the state of CASP3 [PMID 8700869, 9390557, 9922454, 10206961, 12011067, 15573119 and 4 more].